# HBV HBx to RAS-ERK signaling pathway
KEGG network element N00541, Homo sapiens
Type: Pathogen

Definition
X -> RAS

Steps
1. X activates RAS (HRAS, KRAS, NRAS).

Perturbants
* K21854 (X)  X; HBV protein X

Genes
* HRAS; HRas proto-oncogene, GTPase (GeneID 3265)
* KRAS; KRAS proto-oncogene, GTPase (GeneID 3845)
* NRAS; NRAS proto-oncogene, GTPase (GeneID 4893)

Network maps
* Hepatocellular carcinoma (nt06263)
* Hepatitis B virus (HBV) (nt06162)

Pathways
* Hepatitis B (hsa05161)

Diseases
* Hepatocellular carcinoma (H00048)

References
* Panteva M et al. Hepatitis viruses and the MAPK pathway: is this a survival strategy? Virus Res 92:131-40 (2003) doi:10.1016/S0168-1702(02)00356-8
* Benn J and Schneider RJ. Hepatitis B virus HBx protein activates Ras-GTP complex formation and establishes a Ras, Raf, MAP kinase signaling cascade. Proc Natl Acad Sci U S A 91:10350-4 (1994) PMID:7937954
